Literature:
Twin-arginine-dependent translocation of folded proteins. Fröbel J Philosophical transactions of the Royal Society of London. Series B, Biological sciences 2012 Apr 19, PMID 22411976
Web linksModel of a substrate-induced formation of a functional Tat translocase

These are the curators' notes on the SEED subsystem Twin-arginine translocation system.